SMUG1: pathway-derived functional interactions
Reactome functional interaction network. Organism: Homo sapiens.

SMUG1 is acted on by [expression control] NFIC.
SMUG1 is functionally linked, without direction, to [shared input] APEX1.